An enzyme

Reaction:
(1) UDP-N-acetyl-alpha-D-glucosamine + beta-D-glucuronosyl-(1->3)-N-acetyl-beta-D-glucosaminyl-(1->4)-[nascent hyaluronan] = UDP + N-acetyl-beta-D-glucosaminyl-(1->4)-beta-D-glucuronosyl-(1->3)-N-acetyl-beta-D-glucosaminyl-(1->4)-[nascent hyaluronan]
(2) UDP-alpha-D-glucuronate + N-acetyl-beta-D-glucosaminyl-(1->4)-beta-D-glucuronosyl-(1->3)-[nascent hyaluronan] = UDP + beta-D-glucuronosyl-(1->3)-N-acetyl-beta-D-glucosaminyl-(1->4)-beta-D-glucuronosyl-(1->3)-[nascent hyaluronan]

Reactions in KEGG:
n UDP-N-acetyl-D-glucosamine + n UDP-D-glucuronate <=> Hyaluronic acid + 2n UDP (R06068)
n UDP-N-acetyl-alpha-D-glucosamine + n UDP-glucuronate <=> Hyaluronate + 2n UDP (R05327)

Substrates:
UDP-N-acetyl-alpha-D-glucosamine; beta-D-glucuronosyl-(1->3)-N-acetyl-beta-D-glucosaminyl-(1->4)-[nascent hyaluronan]; UDP-alpha-D-glucuronate; N-acetyl-beta-D-glucosaminyl-(1->4)-beta-D-glucuronosyl-(1->3)-[nascent hyaluronan]

Products:
UDP; N-acetyl-beta-D-glucosaminyl-(1->4)-beta-D-glucuronosyl-(1->3)-N-acetyl-beta-D-glucosaminyl-(1->4)-[nascent hyaluronan]; beta-D-glucuronosyl-(1->3)-N-acetyl-beta-D-glucosaminyl-(1->4)-beta-D-glucuronosyl-(1->3)-[nascent hyaluronan]

Name of this enzyme: hyaluronan synthase
EC 2.4.1.212
Class: Transferases > Glycosyltransferases > Hexosyltransferases
Systematic name: Alternating UDP-N-acetyl-alpha-D-glucosamine:beta-D-glucuronosyl-(1->3)-[nascent hyaluronan] 4-N-acetyl-beta-D-glucosaminyltransferase and UDP-alpha-D-glucuronate:N-acetyl-beta-D-glucosaminyl-(1->4)-[nascent hyaluronan] 3-beta-D-glucuronosyltransferase (configuration-inverting)
Also called: spHAS; seHAS; Alternating UDP-alpha-N-acetyl-D-glucosamine:beta-D-glucuronosyl-(1->3)-[nascent hyaluronan] 4-N-acetyl-beta-D-glucosaminyltransferase and UDP-alpha-D-glucuronate:N-acetyl-beta-D-glucosaminyl-(1->4)-[nascent hyaluronan] 3-beta-D-glucuronosyltransferase

Comment:
The enzyme from Streptococcus Group A and Group C requires Mg2+. The enzyme adds GlcNAc to nascent hyaluronan when the non-reducing end is GlcA, but it adds GlcA when the non-reducing end is GlcNAc [3]. The enzyme is highly specific for UDP-GlcNAc and UDP-GlcA; no copolymerization is observed if either is replaced by UDP-Glc, UDP-Gal, UDP-GalNAc or UDP-GalA. Similar enzymes have been found in a variety of organisms.

Orthologs:
hyaluronan synthase (hasA, K00752): human HAS1, HAS2, HAS3

History:
EC 2.4.1.212 created 2001, modified 2007

References:
DeAngelis PL et al. Molecular cloning, identification, and sequence of the hyaluronan synthase gene from group A Streptococcus pyogenes. J Biol Chem 268:19181-4 (1993) PMID:8366070
Jing W and DeAngelis PL. Dissection of the two transferase activities of the Pasteurella multocida hyaluronan synthase: two active sites exist in one polypeptide. Glycobiology 10:883-9 (2000) PMID:10988250
DeAngelis PL. Molecular directionality of polysaccharide polymerization by the Pasteurella multocida hyaluronan synthase. J Biol Chem 274:26557-62 (1999) PMID:10473619
Tlapak-Simmons VL et al. Characterization of the purified hyaluronan synthase from Streptococcus equisimilis. Biochemistry 43:9234-42 (2004) PMID:15248781
